Pathway figure: Proposed vitamin B6pathway in E
Paper: Flavin Adenine Dinucleotide-Dependent 4-Phospho-d-Erythronate Dehydrogenase Is Responsible for the 4-Phosphohydroxy-l-Threonine Pathway in Vitamin B6 Biosynthesis in Sinorhizobium meliloti. Masaaki Tazoe, et al. J Bacteriol. 2006 Jul;188(13):4635-4645. PMC1482995, F1

Caption: Proposed vitamin B6pathway in E. coli and S. meliloti. Abbreviations: GcolAD, glycolaldehyde; Gly, glycine; Pyr, pyruvate; GcerADP, d-glyceraldehyde 3-phosphate; GcerAD, d-glyceraldehyde. The 4PHT-1, 4PHT-2, DXP-1, DXP-2, and final pathways are pathways that result in the synthesis of 4PHT from E4P (E. coli), the synthesis of 4PHT from glycolaldehyde and glycine via 4HT (S. meliloti), the synthesis of DXP from pyruvate and d-glyceraldehyde 3-phosphate (E. coli), the synthesis of DXP from pyruvate and d-glyceraldehyde via DX (S. meliloti), and the synthesis of PNP from 4PHT and DXP, respectively; these pathways are indicated by the areas enclosed by the dashed lines.
